Target: TARS1
Organism: Homo sapiens
Identifier: P26639
Protein name: Threonine--tRNA ligase 1, cytoplasmic

Regulation collected from pathway and interaction resources:
1. Signalling regulators without a cited paper, each acts on TARS1: ATM [SPIKE]
2. Binding partners, no direction known: HARS1 [HPRD, SPIKE; PMID 8049265, 16189514]; NDRG1 [HPRD, SPIKE; PMID 17220478, 17145710]; TARS3 [HuRI, IntAct; PMID 25416956, 32296183]

Intercellular roles and location: intracellular